MNXR163188: UDP-GlcNAcA 4-epimerase

Reaction: UDP-N-acetylgalactosaminuronate (MNXM1094407) = UDP-2-acetamido-2-deoxy-alpha-D-glucuronate (MNXM1094412)
Not balanced or not checked.

The same reaction in each source database:
- BiGG UDPADGLUCE (UDP-GlcNAcA 4-epimerase): UDP-N-acetylgalactosaminuronate = UDP-2-acetamido-2-deoxy-alpha-D-glucuronate
